# VEGFA (part 2 of 2)
Organism: Homo sapiens
Identifier: P15692
Protein name: Vascular endothelial growth factor A, long form

Regulation collected from pathway and interaction resources:
- ESR2 (Estrogen receptor beta) represses transcription of VEGFA [ExTRI, GEREDB, TRRUST, DoRothEA confidence D; PMID 10995484, 12208749, 14704855, 17145865, 18497067, 20385358, 21435239]
- SMAD4 (SMAD family member 4) represses transcription of VEGFA [ExTRI, GEREDB, NTNU.Curated; PMID 10944227, 12622415, 18505344, 20631490, 20797318, 23184087, 24625091]
- AR (Androgen receptor) induces transcription of VEGFA [ExTRI, GEREDB, NTNU.Curated, RegNetwork, TRED, TRRUST, DoRothEA confidence A; PMID 15003169, 16007189, 18612129, 18768969, 23369005]
- EGR1 (Early growth response protein 1) activates (majority of sources) or inhibits VEGFA [DoRothEA-A, ExTRI, HTRI, HTRIdb, NTNU.Curated, PAZAR, Pavlidis2021, ReMap, RegNetwork, TFactS, TRED, TRRD, TRRUST, DoRothEA confidence A; PMID 15517885, 15737464, 19526316, 20489156, 9049304]
- MAZ (Myc-associated zinc finger protein) induces transcription of VEGFA [ExTRI, NTNU.Curated, ReMap, DoRothEA confidence D; PMID 17237427, 18836240, 21665940, 22415301, 23926105]
- PGR (Progesterone receptor) represses transcription of VEGFA [ExTRI, GEREDB, NTNU.Curated, RegNetwork, TRED, TRRUST, DoRothEA confidence A; PMID 12568850, 14662796, 15860260, 22542550, 9458078]
- PPARG (Peroxisome proliferator-activated receptor gamma) induces transcription of VEGFA [ExTRI, GEREDB, NTNU.Curated, RegNetwork, TRED, DoRothEA confidence D; PMID 11996104, 16400517, 16753211, 16904074, 17320065]
- WT1 (Wilms tumor protein) induces transcription of VEGFA [ExTRI, GEREDB, TRRUST, DoRothEA confidence D; PMID 16572586, 17127464, 20871039, 22030397, 22172722]
- PPARD (Peroxisome proliferator-activated receptor delta) induces transcription of VEGFA [ExTRI, GEREDB, NTNU.Curated, RegNetwork, TRED, DoRothEA confidence D; PMID 17693664, 19436036, 23049921, 23086933]
- RARA (Retinoic acid receptor alpha) represses transcription of VEGFA [ExTRI, GEREDB, ReMap, RegNetwork, TRED, DoRothEA confidence B; PMID 11804877, 15613498, 17470563, 18326047]
- CTNNB1 (Catenin beta-1) induces transcription of VEGFA [KEGG, Pavlidis2021, TFactS; PMID 12810642, 16288908, 18952601]
- FOXM1 (Forkhead box protein M1) induces transcription of VEGFA [ExTRI, NTNU.Curated, TFe, TRRUST, DoRothEA confidence A; PMID 18974115, 19813088, 21860419]
- RUNX1 (Runt-related transcription factor 1) represses transcription of VEGFA [ExTRI, GEREDB, TRRUST, DoRothEA confidence D; PMID 17684492, 21447743, 23752185]
- SMAD2 (SMAD family member 2) induces transcription of VEGFA [ExTRI, GEREDB, NTNU.Curated, TFactS; PMID 11486006, 15188178, 18952601]
- TEAD4 (Transcriptional enhancer factor TEF-3) activates (majority of sources) or inhibits VEGFA [ExTRI, GEREDB, NTNU.Curated, TRRUST, DoRothEA confidence D; PMID 15073166, 20702774, 22761647]
- ZNF24 (Zinc finger protein 24) represses transcription of VEGFA [ExTRI, TRRUST, DoRothEA confidence D; PMID 17875714, 20510677, 23212515]
- CREB1 (Cyclic AMP-responsive element-binding protein 1) induces transcription of VEGFA [ExTRI, IntAct, KEGG, NTNU.Curated, DoRothEA confidence A; PMID 17464208, 18471910]
- DNMT1 (DNA (cytosine-5)-methyltransferase 1) induces transcription of VEGFA [ExTRI, GEREDB, TRRUST, DoRothEA confidence D; PMID 10585594, 17934516]
- E2F1 (Transcription factor E2F1) represses transcription of VEGFA [ExTRI, GEREDB, NTNU.Curated, PAZAR, TRRUST, DoRothEA confidence A; PMID 16835303, 20639906]
- ESRRA (Steroid hormone receptor ERR1) induces transcription of VEGFA [ExTRI, NTNU.Curated; PMID 18288196, 19429439]
- FOS (Protein c-Fos) induces transcription of VEGFA [ExTRI, KEGG, KEGG-MEDICUS, NTNU.Curated, PAZAR, DoRothEA confidence A; PMID 11353786, 12163680]
- GLI1 (Transcription activator GLI1) induces transcription of VEGFA [ExTRI, GEREDB, NTNU.Curated; PMID 19028702, 21666711]
- HDGF (Hepatoma-derived growth factor) induces transcription of VEGFA [ExTRI, TRRUST; PMID 14662017, 21302807]
- HIPK2 (Homeodomain-interacting protein kinase 2) represses transcription of VEGFA [TRRUST; PMID 18644116, 19046997]
- HTATIP2 (Protein HTATIP2) represses transcription of VEGFA [ExTRI, TRRUST; PMID 19349353, 19423615]
- KLF4 (Krueppel-like factor 4) represses transcription of VEGFA [ExTRI, NTNU.Curated, TRRUST, DoRothEA confidence D; PMID 23451207, 23926105]
- KLF5 (Krueppel-like factor 5) induces transcription of VEGFA [ExTRI, NTNU.Curated, ReMap, DoRothEA confidence D; PMID 16102021, 18617520]
- PPARA (Peroxisome proliferator-activated receptor alpha) induces transcription of VEGFA [ExTRI, GEREDB, NTNU.Curated, RegNetwork, TRED, DoRothEA confidence D; PMID 11980898, 18617751]
- PTTG1 (Securin) induces transcription of VEGFA [TRRUST; PMID 12213878, 16926250]
- SMAD5 (SMAD family member 5) represses transcription of VEGFA [ExTRI, GEREDB, NTNU.Curated, ReMap, DoRothEA confidence D; PMID 15721310, 22964636]
- SP4 (Transcription factor Sp4) induces transcription of VEGFA [ExTRI, NTNU.Curated; PMID 15883203, 20435036]
- SP7 (Transcription factor Sp7) induces transcription of VEGFA [ExTRI, NTNU.Curated; PMID 22110141, 22750006]
- SREBF1 (Sterol regulatory element-binding protein 1) represses transcription of VEGFA [ExTRI, GEREDB, NTNU.Curated; PMID 11875060, 16480961]
- TCF4 (Transcription factor 4) induces transcription of VEGFA [NTNU.Curated, TRRUST, DoRothEA confidence D; PMID 15940626, 18952601]
- XBP1 (X-box-binding protein 1) induces transcription of VEGFA [ExTRI, GEREDB, NTNU.Curated, TRRUST, DoRothEA confidence D; PMID 20221394, 20824063]
- ZFP36 (mRNA decay activator protein ZFP36) represses transcription of VEGFA [TRRUST; PMID 21507959, 21656745]
- ATM (Serine-protein kinase ATM) represses transcription of VEGFA [TRRUST; PMID 20676049]
- BHLHE40 (Class E basic helix-loop-helix protein 40) represses transcription of VEGFA [ExTRI, NTNU.Curated; PMID 18233956]
- BHLHE41 (Class E basic helix-loop-helix protein 41) represses transcription of VEGFA [ExTRI, GEREDB, NTNU.Curated; PMID 18233956]
- BMAL1 (Basic helix-loop-helix ARNT-like protein 1) induces transcription of VEGFA [ExTRI, NTNU.Curated; PMID 23324349]
- BRCA1 (Breast cancer type 1 susceptibility protein) induces transcription of VEGFA [TRRUST; PMID 16543242]
- CEBPA (CCAAT/enhancer-binding protein alpha) represses transcription of VEGFA [ExTRI, NTNU.Curated, PAZAR, DoRothEA confidence D; PMID 18024476]
- COPS5 (COP9 signalosome complex subunit 5) induces transcription of VEGFA [TRRUST; PMID 12542982]
- CTCF (Transcriptional repressor CTCF) induces transcription of VEGFA [ENCODE-proximal, ExTRI, NTNU.Curated, PAZAR, DoRothEA confidence D; PMID 21896759]
- DDIT3 (DNA damage-inducible transcript 3 protein) induces transcription of VEGFA [ARACNe-GTEx, HTRI, HTRIdb, DoRothEA confidence D; PMID 18940792]
- DDIT3 (DDIT3 upstream open reading frame protein) induces transcription of VEGFA [ARACNe-GTEx, HTRI, HTRIdb, DoRothEA confidence D; PMID 18940792]
- E2F3 (Transcription factor E2F3) induces transcription of VEGFA [TRRUST, DoRothEA confidence D; PMID 21372519]
- E2F7 (Transcription factor E2F7) induces transcription of VEGFA [ExTRI, NTNU.Curated; PMID 22903062]
- E2F8 (Transcription factor E2F8) induces transcription of VEGFA [ExTRI, NTNU.Curated; PMID 22903062]
- ELK3 (ETS domain-containing protein Elk-3) induces transcription of VEGFA [ExTRI, NTNU.Curated; PMID 12975317]
- EP300 (Histone acetyltransferase p300) induces transcription of VEGFA [ENCODE-distal, TRRUST; PMID 22789427]
- ETV4 (ETS translocation variant 4) induces transcription of VEGFA [ExTRI, HTRI, HTRIdb, NTNU.Curated, ReMap, DoRothEA confidence B; PMID 19129951]
- FOXO1 (Forkhead box protein O1) induces transcription of VEGFA [ExTRI, NTNU.Curated; PMID 22384192]
- FOXO3 (Forkhead box protein O3) represses transcription of VEGFA [ExTRI, NTNU.Curated, TRRUST, DoRothEA confidence D; PMID 21860419]
- FOXP3 (Forkhead box protein P3) represses transcription of VEGFA [ExTRI, NTNU.Curated; PMID 24155921]
- FOXQ1 (Forkhead box protein Q1) induces transcription of VEGFA [TRRUST, DoRothEA confidence D; PMID 20145154]
- HDAC2 (Histone deacetylase 2) regulates transcription of VEGFA [TRRUST; PMID 23926105]
- HDAC3 (Histone deacetylase 3) induces transcription of VEGFA [TRRUST; PMID 23926105]
- HDAC4 (Histone deacetylase 4) represses transcription of VEGFA [TRRUST; PMID 19509297]
- HEXIM1 (Protein HEXIM1) regulates transcription of VEGFA [TRRUST; PMID 20453883]
- HHEX (Hematopoietically-expressed homeobox protein HHEX) represses transcription of VEGFA [ExTRI, NTNU.Curated; PMID 22874537]
- HIC1 (Hypermethylated in cancer 1 protein) represses transcription of VEGFA [SIGNOR, TRRUST, DoRothEA confidence D; PMID 24067369]
- HLF (Transcription factor HLF) induces transcription of VEGFA [ExTRI, KEGG, NTNU.Curated; PMID 9113979]
- HNF1A (Hepatocyte nuclear factor 1-alpha) induces transcription of VEGFA [TRRUST, DoRothEA confidence D; PMID 21731766]
- HOXB7 (Homeobox protein Hox-B7) induces transcription of VEGFA [TRRUST, DoRothEA confidence D; PMID 21183939]
- ID3 (DNA-binding protein inhibitor ID-3) induces transcription of VEGFA [TRRUST; PMID 16926250]
- JUNB (Transcription factor JunB) induces transcription of VEGFA [ExTRI, NTNU.Curated; PMID 17341624]
- KLF2 (Krueppel-like factor 2) represses transcription of VEGFA [GOA; PMID 26299712]
- LITAF (Lipopolysaccharide-induced tumor necrosis factor-alpha factor) induces transcription of VEGFA [ExTRI, NTNU.Curated; PMID 23414097]
- MEF2C (Myocyte-specific enhancer factor 2C) induces transcription of VEGFA [TRRUST, DoRothEA confidence D; PMID 18450586]
- MITF (Microphthalmia-associated transcription factor) induces transcription of VEGFA [ExTRI, NTNU.Curated; PMID 22419845]
- MTA1 (Metastasis-associated protein MTA1) induces transcription of VEGFA [ExTRI, NTNU.Curated; PMID 16969516]
- MYOD1 (Myoblast determination protein 1) induces transcription of VEGFA [ExTRI, SIGNOR; PMID 18094043]
- MYOD1+TCF3 complex induces transcription of VEGFA [SIGNOR; PMID 18094043]
- NFATC1 (Nuclear factor of activated T-cells, cytoplasmic 1) induces transcription of VEGFA [ExTRI, NTNU.Curated; PMID 20432243]
- NFATC4 (Nuclear factor of activated T-cells, cytoplasmic 4) induces transcription of VEGFA [ExTRI, NTNU.Curated; PMID 23390317]
- NFE2L2 (Nuclear factor erythroid 2-related factor 2) induces transcription of VEGFA [ExTRI, NTNU.Curated, ReMap, DoRothEA confidence D; PMID 20185790]
- NKX3-1 (Homeobox protein Nkx-3.1) induces transcription of VEGFA [TRRUST, DoRothEA confidence D; PMID 18974119]
- NOTCH1 (Neurogenic locus notch homolog protein 1) induces transcription of VEGFA [GOA; PMID 15107403]
- NR1H2 (Oxysterols receptor LXR-beta) induces transcription of VEGFA [ExTRI, NTNU.Curated, ReMap, DoRothEA confidence D; PMID 14699103]
- NR1H3 (Oxysterols receptor LXR-alpha) induces transcription of VEGFA [ExTRI, NTNU.Curated; PMID 14699103]
- NR1H4 (Bile acid receptor) induces transcription of VEGFA [TRRUST, DoRothEA confidence D; PMID 21364590]
- NR2E1 (Nuclear receptor subfamily 2 group E member 1) induces transcription of VEGFA [ExTRI, NTNU.Curated; PMID 23213445]
- NR2F2 (COUP transcription factor 2) represses transcription of VEGFA [ExTRI, NTNU.Curated; PMID 20978203]
- PEG3 (Paternally-expressed gene 3 protein) induces transcription of VEGFA [ExTRI, NTNU.Curated; PMID 10611347]
- PRRX1 (Paired mesoderm homeobox protein 1) induces transcription of VEGFA [ExTRI, NTNU.Curated; PMID 23185615]
- RB1 (Retinoblastoma-associated protein) induces transcription of VEGFA [TRRUST; PMID 16007189]
- SMAD1 (SMAD family member 1) induces transcription of VEGFA [ExTRI, NTNU.Curated, ReMap, DoRothEA confidence D; PMID 15721310]
- SOX9 (Transcription factor SOX-9) represses transcription of VEGFA [ExTRI, NTNU.Curated; PMID 20179096]
- STAT6 (Signal transducer and activator of transcription 6) induces transcription of VEGFA [ExTRI, NTNU.Curated; PMID 23414097]
- TCF7L2 (Transcription factor 7-like 2) induces transcription of VEGFA [NTNU.Curated; PMID 18952601]
- TFE3 (Transcription factor E3) induces transcription of VEGFA [ExTRI, NTNU.Curated; PMID 22419845]
- TP63 (Tumor protein 63) induces transcription of VEGFA [ExTRI, GEREDB, NTNU.Curated; PMID 11971180]
- TP73 (Tumor protein p73) represses transcription of VEGFA [ExTRI, NTNU.Curated, RegNetwork, TRED, DoRothEA confidence D; PMID 10918605]
- TRAF6 (TNF receptor-associated factor 6) represses transcription of VEGFA [TRRUST; PMID 22326918]
- TRPS1 (Zinc finger transcription factor Trps1) induces transcription of VEGFA [ExTRI, NTNU.Curated; PMID 24595984]
- TWIST1 (Twist-related protein 1) induces transcription of VEGFA [GEREDB, TFe, DoRothEA confidence A; PMID 19272800]
- UHRF1 (E3 ubiquitin-protein ligase UHRF1) regulates transcription of VEGFA [TRRUST; PMID 17934516]
- VDR (Vitamin D3 receptor) induces transcription of VEGFA [ExTRI, NTNU.Curated; PMID 18834982]
- YY1 (Transcriptional repressor protein YY1) induces transcription of VEGFA [ExTRI, GEREDB, NTNU.Curated, ReMap, DoRothEA confidence D; PMID 20660740]
- ZFP36L1 (mRNA decay activator protein ZFP36L1) represses transcription of VEGFA [TRRUST; PMID 19801654]
- ZKSCAN3 (Zinc finger protein with KRAB and SCAN domains 3) induces transcription of VEGFA [ExTRI, NTNU.Curated; PMID 18940803]
- ZMYND8 (MYND-type zinc finger-containing chromatin reader ZMYND8) represses transcription of VEGFA [SIGNOR; PMID 27477906]
- Transcription factors without a cited paper, each induces transcription of VEGFA: AHR+ARNT [KEGG-MEDICUS]; STAT1 [KEGG, KEGG-MEDICUS, PAZAR, DoRothEA confidence A]
- Transcription factors without a cited paper, each regulates transcription of VEGFA: CREB3L1 [KEGG, ReMap, DoRothEA confidence B]; ETS1 [KEGG, PAZAR, RegNetwork, TRED, DoRothEA confidence A]
- hsa-miR-126 targets the mRNA of VEGFA [miRTarBase, miRecords; PMID 19223090, 21249429, 22510476, 23900443, 24140635, 25428912, 32705156]
- hsa-miR-205-5p targets the mRNA of VEGFA [miRTarBase, miRecords, ncRDeathDB; PMID 19238171, 22159356, 25172656, 26396534, 32065361, 18320040, 25597268]
- hsa-miR-15a-5p targets the mRNA of VEGFA [miRTarBase, miRecords, ncRDeathDB; PMID 18320040, 23104180, 23233752, 27322147, 27916780, 21534877]
- hsa-miR-16 targets the mRNA of VEGFA [miRTarBase, miRecords; PMID 18320040, 19144909, 21885851, 23083510, 23104180, 23233752]
- hsa-miR-29b targets the mRNA of VEGFA [miRTarBase, ncRDeathDB; PMID 23354167, 28222438, 31737629, 37026504, 22716646, 25337211]
- hsa-miR-145 targets the mRNA of VEGFA [miRTarBase, ncRDeathDB; PMID 22472569, 22592534, 24886719, 35722425, 21917858]
- hsa-miR-195-5p targets the mRNA of VEGFA [miRTarBase; PMID 18320040, 23468064, 26823724, 34712495]
- hsa-miR-361-5p targets the mRNA of VEGFA [miRTarBase; PMID 18320040, 23128854, 23166713, 27641667]
- hsa-miR-1-3p targets the mRNA of VEGFA [miRTarBase; PMID 27541266, 27777493, 28493075]
- hsa-miR-140 targets the mRNA of VEGFA [miRTarBase, miRecords; PMID 18320040, 26402430, 27035554]
- hsa-miR-199a-5p targets the mRNA of VEGFA [miRTarBase; PMID 24155090, 26191163, 26783726]
- hsa-miR-200b-3p targets the mRNA of VEGFA [miRTarBase; PMID 21544626, 25884496, 28122882]
- hsa-miR-20b-5p targets the mRNA of VEGFA [miRTarBase; PMID 18320040, 26612965, 33469291]
- hsa-miR-29b-2* targets the mRNA of VEGFA [miRTarBase, ncRDeathDB; PMID 33262463, 22716646, 25337211]
- hsa-miR-101-3p targets the mRNA of VEGFA [miRTarBase; PMID 23608225, 25658842]
- hsa-miR-200c targets the mRNA of VEGFA [miRTarBase; PMID 22569286, 22685266]
- hsa-miR-206 targets the mRNA of VEGFA [miRTarBase; PMID 27541266, 34697590]
- hsa-miR-29a-3p targets the mRNA of VEGFA [miRTarBase; PMID 24209632, 27000664]
- hsa-miR-29b-1-5p targets the mRNA of VEGFA [ncRDeathDB; PMID 22716646, 25337211]
- hsa-miR-383-5p targets the mRNA of VEGFA [miRTarBase; PMID 18320040, 37592783]
- hsa-miR-93 targets the mRNA of VEGFA [miRTarBase; PMID 18320040, 26175939]
- hsa-miR-106a targets the mRNA of VEGFA [miRTarBase; PMID 18320040]
- hsa-miR-106b targets the mRNA of VEGFA [miRTarBase; PMID 18320040]
- hsa-miR-107 targets the mRNA of VEGFA [miRTarBase; PMID 18320040]
- hsa-miR-125a targets the mRNA of VEGFA [miRTarBase; PMID 26398444]
- hsa-miR-134-5p targets the mRNA of VEGFA [miRTarBase; PMID 18320040]
- hsa-miR-145-3p targets the mRNA of VEGFA [ncRDeathDB; PMID 21917858]
- hsa-miR-146;hsa-miR-146a targets the mRNA of VEGFA [ncRDeathDB; PMID 24939082]
- hsa-miR-146a-3p targets the mRNA of VEGFA [ncRDeathDB; PMID 24939082]
- hsa-miR-147a targets the mRNA of VEGFA [miRTarBase, miRecords; PMID 18320040]
- hsa-miR-150 targets the mRNA of VEGFA [miRTarBase; PMID 18320040]
- hsa-miR-15a-3p targets the mRNA of VEGFA [ncRDeathDB; PMID 21534877]
- hsa-miR-15b targets the mRNA of VEGFA [miRTarBase; PMID 18320040]
- hsa-miR-17-5p targets the mRNA of VEGFA [miRTarBase; PMID 18320040]
- hsa-miR-185 targets the mRNA of VEGFA [ncRDeathDB; PMID 25700976]
- hsa-miR-185-3p targets the mRNA of VEGFA [ncRDeathDB; PMID 25700976]
- hsa-miR-199b-5p targets the mRNA of VEGFA [miRTarBase; PMID 32178301]
- hsa-miR-203a-3p targets the mRNA of VEGFA [miRTarBase; PMID 23867971]
- hsa-miR-205-3p targets the mRNA of VEGFA [ncRDeathDB; PMID 25597268]
- hsa-miR-20;hsa-miR-20a targets the mRNA of VEGFA [miRTarBase; PMID 18320040]
- hsa-miR-21 targets the mRNA of VEGFA [miRTarBase; PMID 21544242]
- hsa-miR-214 targets the mRNA of VEGFA [miRTarBase; PMID 33280526]
- hsa-miR-23a-3p targets the mRNA of VEGFA [miRTarBase; PMID 34765018]
- hsa-miR-29c targets the mRNA of VEGFA [miRTarBase; PMID 27000664]
- hsa-miR-302d targets the mRNA of VEGFA [miRTarBase; PMID 18320040]
- hsa-miR-34a targets the mRNA of VEGFA [miRecords; PMID 18320040]
- hsa-miR-372-3p targets the mRNA of VEGFA [miRTarBase; PMID 18320040]
- hsa-miR-373-3p targets the mRNA of VEGFA [miRTarBase; PMID 18320040]
- hsa-miR-374b-5p targets the mRNA of VEGFA [miRTarBase; PMID 32617008]
- hsa-miR-377-3p targets the mRNA of VEGFA [miRTarBase; PMID 33906524]
- hsa-miR-378a-3p targets the mRNA of VEGFA [miRTarBase; PMID 23333942]
- hsa-miR-410-3p targets the mRNA of VEGFA [ncRDeathDB; PMID 25385479]
- hsa-miR-410-5p targets the mRNA of VEGFA [ncRDeathDB; PMID 25385479]
- hsa-miR-424-5p targets the mRNA of VEGFA [miRecords; PMID 21885851]
- hsa-miR-4316 targets the mRNA of VEGFA [miRTarBase; PMID 32123520]
- hsa-miR-451b targets the mRNA of VEGFA [miRTarBase; PMID 31922013]
- hsa-miR-452 targets the mRNA of VEGFA [miRTarBase; PMID 31652600]
- hsa-miR-503 targets the mRNA of VEGFA [miRTarBase; PMID 23352645]
- hsa-miR-504-5p targets the mRNA of VEGFA [miRTarBase; PMID 18320040]
- hsa-miR-520g-3p targets the mRNA of VEGFA [miRTarBase; PMID 18320040]
- hsa-miR-520h targets the mRNA of VEGFA [miRTarBase, miRecords; PMID 18320040]
- hsa-miR-590-3p targets the mRNA of VEGFA [miRTarBase; PMID 32277427]
- hsa-miR-646 targets the mRNA of VEGFA [miRTarBase; PMID 32782496]
- hsa-miR-718 targets the mRNA of VEGFA [miRTarBase; PMID 24815691]
- Small molecules without a cited paper, each acts on VEGFA: 10113978, 11167602, 11556711, 135410875, 216239, 216326, 5329102, 5426, 5743 [CancerDrugsDB]
- Binding partners, no direction known: SETD2 [KEGG]; SPARC [BioGRID, HINT, HPRD; PMID 25921830, 9792673]; VEGFA [BioGRID, DIP, HINT, HPRD, IntAct, Lit-BM-17; PMID 8631822, 9207067, 8621715, 10543948, 10543973, 11342715, 11866530, 12207021, 15306681, 16373345, 17825836, 21744452, 21802005, 22927390, 23507309, 25825775, 26088137, 26728464, 26745345, 28111021, 28816592, 30236477, 33514724, 33621466, 35665969, 8953654, 9351807, 9377574, 9393862, 9753694, 9922142, 10748121, 22897854, 25132001, 12086892]; VEGFB [HPRD, Lit-BM-17; PMID 8702615, 25241761, 26186194]

Intercellular roles and location: extracellular, intracellular, ligand, receptor, secreted, transmembrane
SIGNOR pathways: NOTCH Signaling; Pancreatic ductal adenocarcinoma (PDA); VEGF Signaling